A glycan

Properties:
  Mass: 1682.6
  Composition: (Gal)1 (GlcNAc)5 (Man)3

This glycan is (Gal)1 (GlcNAc)5 (Man)3.
KEGG glycan G04994

Cross-references:
  CCSD
  GlyTouCan: G17029IU
  JCGGDB: JCGG-STR011343
